# clavulanate-9-aldehyde reducatase
KEGG ortholog K12677
Symbol: car

[Reactions catalysed]
  Clavulanate-9-aldehyde + NADPH + H+ <=> Clavulanic acid + NADP+ (R05471)

[Pathways]
  Clavulanic acid biosynthesis (map00331)
  Metabolic pathways (map01100)
  Biosynthesis of secondary metabolites (map01110)

[References]
  Perez-Redondo R et al. The claR gene of Streptomyces clavuligerus, encoding a LysR-type regulatory protein controlling clavulanic acid biosynthesis, is linked to the clavulanate-9-aldehyde reductase (car) gene. Gene 211:311-21 (1998) PMID:9602162
